EC 1.4.1.2: glutamate dehydrogenase (BRENDA) (part 13 of 13)

Names used:
- NAD+-specific glutamate dehydrogenases belongs to the L_180 class, that is affected by the binding of a small protein, GarA; Mycolicibacterium smegmatis [Harper 2010]
- At5g18170 (locus name); Arabidopsis thaliana [Grzechowiak 2020]
- AtGDH1; Arabidopsis thaliana [Grzechowiak 2020]
- BpNADGDH; Benjaminiella poitrasii [Pathan 2019]
- c; Yarrowia lipolytica [Trotter 2020]
- CCNA_00086; Caulobacter vibrioides [Beaufay 2015]
- CsGDH; [Clostridium] symbiosum [Sharkey 2009]
- GDH; Vitis vinifera, Triticum aestivum, Pyrobaculum islandicum, [Clostridium] symbiosum, Rattus norvegicus, Entodinium caudatum, Nicotiana tabacum, Bos taurus, Peptoniphilus asaccharolyticus, Homo sapiens, Bacillus subtilis, Thermus thermophilus, Escherichia coli, Tetrahymena, Streptococcus suis, Lupinus luteus, Arabidopsis thaliana [Paczek 2002, Kwinta 2006, Goda 2005, Paradisi 2005a, Lee 2005, Newbold 2005, Pageau 2006, Masclaux-Daubresse 2006, Li 2007, Hamza 2007, Carrigan 2007, Forde 2007, Yang 2007, Commichau 2007, Yang 2009, Bolivar 2009, Zhang 2009, Li 2009, Kutz 2008, Lehmann 2010, Labboun 2009, Fontaine 2009, Oliveira 2010, Griffin 2010, Engel 2011]
- GDH; further papers [Sharkey 2012, Fontaine 2013]
- GDH isoenzyme 1; Nicotiana tabacum, Solanum lycopersicum [Purnell 2007a, Purnell 2007b]
- GDH, NAD-dependent; Haloferax mediterranei [Diaz 2006]
- gdh-1; Halobacillus halophilus [Saum 2006]
- gdh-2; Halobacillus halophilus [Saum 2006]
- GDH1; Oryza sativa, Nicotiana tabacum, Solanum lycopersicum, Saccharomyces cerevisiae, Arabidopsis thaliana [Abiko 2005, Purnell 2005, Ferraro 2015, Ballester-Tomas 2015, Grzechowiak 2020]
- GDH1 (beta subunit); Arabidopsis thaliana [Forde 2007]
- GDH1 (isozyme); Brassica napus [Watanabe 2007]
- GDH2; Oryza sativa, Nicotiana tabacum, Mycolicibacterium smegmatis, Saccharomyces cerevisiae, Benjaminiella poitrasii, Candida albicans [Abiko 2005, Purnell 2005, Harper 2010, Tang 2011, Pathan 2019, Mara 2018, Han 2019, Silao 2020]
- GDH2 (alpha subunit); Arabidopsis thaliana [Forde 2007]
- GDH2 (isozyme); Brassica napus [Watanabe 2007]
- Gdh2p; Saccharomyces cerevisiae [Mara 2018]
- GDH3; Oryza sativa [Abiko 2005]
- GdhA (alpha subunit); Nicotiana plumbaginifolia [Forde 2007]
- GDHB; Streptomyces coelicolor [Kim 2016]
- GDHB (beta subunit); Nicotiana plumbaginifolia [Forde 2007]
- GDHI; Salinibacter ruber [Bonete 2003]
- GdhZ; Caulobacter vibrioides [Beaufay 2015]
- Glu dehydrogenase; Nicotiana tabacum [Masclaux-Daubresse 2006]
- GluD; Clostridioides difficile [Lyerly 1991]
- GLUD1 (isozyme); Homo sapiens, Chlorocebus sabaeus, Pan troglodytes, Gorilla gorilla, Pongo pygmaeus, Symphalangus syndactylus [Rosso 2008]
- GLUD2 (isozyme); Homo sapiens [Rosso 2008]
- GluDH; Bacillus subtilis, Halobacterium salinarum [Khan 2005b, Britton 1998]
- glutamate dehydrogenase; Triticum aestivum, Oryza sativa, Pyrobaculum islandicum, [Clostridium] symbiosum, Bacillus subtilis, Brassica oleracea, Homo sapiens, Rattus norvegicus, Halobacillus halophilus, Nicotiana tabacum, Thermus thermophilus, Bos taurus, Pseudomonas fluorescens, Escherichia coli, Tetrahymena, Mus musculus, Streptococcus suis, Lupinus luteus [Kichey 2005, Abiko 2005, Kwinta 2006, Goda 2005, Paradisi 2005a, Khan 2005a, Khan 2005b, Baclayon 2006, Lee 2005, Paradisi 2005b, Saum 2006, Pageau 2006, Purnell 2007a, Kravos 2010, Yang 2009, Bolivar 2009, Hamza 2008, Zhang 2009, Mailloux 2009, Li 2009, Carobbio 2009, Kutz 2008, Lehmann 2010, Labboun 2009, Qiu 2009]
- glutamate dehydrogenase; further papers [Sharkey 2009, Fontaine 2009]
- glutamate dehydrogenase 2; Saccharomyces cerevisiae [Mara 2018]
- glutamate dehydrogenase alpha subunit; Nicotiana tabacum [Purnell 2005]
- glutamate dehydrogenase beta subunit; Nicotiana tabacum [Purnell 2005]
- glutamate dehydrogenase isoform 1; Arabidopsis thaliana [Grzechowiak 2020]
- hGDH1; Homo sapiens [Lee 2005]
- hGDH2-nerve-specific GDH; Homo sapiens [Lee 2005]
- house-keeping GDH; Homo sapiens [Lee 2005]
- L-glutamate dehydrogenase; Pyrobaculum calidifontis [Wakamatsu 2013a]
- NAD(+)-dependent glutamate dehydrogenase; Entodinium caudatum [Newbold 2005]
- NAD(H)-dependent glutamate dehydrogenase; Nicotiana tabacum, Solanum lycopersicum [Purnell 2005, Purnell 2007b]
- NAD+-dependant glutamate dehydrogenase; Mycolicibacterium smegmatis [Harper 2010]
- NAD+-dependent GDH; Psychrobacter sp., [Clostridium] symbiosum, Peptoniphilus asaccharolyticus, Brassica napus [Camardella 2002b, Sharkey 2012, BRENDA reference 726044, Watanabe 2011]
- NAD+-dependent GDHX; Halobacterium salinarum [Munawar 2012]
- NAD+-dependent GluDH; Bacillus subtilis [Khan 2005a]
- NAD+-dependent glutamate dehydrogenase; Halobacterium salinarum, Peptoniphilus asaccharolyticus, [Clostridium] symbiosum, Brassica napus [Munawar 2012, BRENDA reference 726044, Watanabe 2011]
- NAD+-GDH; Mycolicibacterium smegmatis [Harper 2010]
- NAD+-glutamate dehydrogenase; Thermus thermophilus [Ruiz 2003]
- NAD+-specific glutamate dehydrogenase; Peptoniphilus asaccharolyticus [Oliveira 2012]
- NAD-dependent GDH; Yarrowia lipolytica [Trotter 2020]
- NAD-dependent glutamate dehydrogenase; Janthinobacterium lividum, Pyrobaculum islandicum, Halobacterium salinarum, Benjaminiella poitrasii, Saccharomyces cerevisiae [Kawakami 2010, Ohshima 2012, Bhuiya 2004, Perez-Pomares 1999, Kujo 1999, Pathan 2019, Mara 2018]
- NAD-dependent L-glutamate dehydrogenase; Janthinobacterium lividum [Kawakami 2007]
- NAD-GDH; Pseudomonas aeruginosa, Haloferax mediterranei, Aspergillus niger, Brassica napus, Janthinobacterium lividum, Benjaminiella poitrasii, Pyrobaculum islandicum, Halobacterium salinarum, Saccharomyces cerevisiae [Joannou 1992, Diaz 2006, Choudhury 2007, Watanabe 2007, Kawakami 2007, Joshi 2009, Choudhury 2008, Ohshima 2012, Bonete 1996, Mara 2018]
- NAD-glutamate dehydrogenase; Haloferax mediterranei, Aspergillus niger, Benjaminiella poitrasii, Halobacterium salinarum [Diaz 2006, Choudhury 2007, Joshi 2009, Bonete 1996]
- NAD-ylGdh2p; Yarrowia lipolytica [Trotter 2020]
- NADH-dependent GDH; Triticum aestivum, Myriophyllum spicatum, Potamogeton lucens [Kichey 2005, Xian 2020]
- NADH-dependent glutamate dehydrogenase; Triticum aestivum, Arabidopsis thaliana [Wang 2007b, Fontaine 2013]
- NADH-GDH; Phaseolus vulgaris, Triticum aestivum, Lupinus luteus, Brassica napus, Solanum lycopersicum [Gupta 2005, Wang 2007a, Wang 2007b, Lehmann 2008, Watanabe 2007, Ferraro 2012]
- NADH-glutamate dehydrogenase; Phaseolus vulgaris [Gupta 2005]
- OsGDH1; Oryza sativa [Qiu 2009]
- OsGDH2; Oryza sativa [Qiu 2009]
- OsGDH3; Oryza sativa [Qiu 2009]
- Pcal_1031; Pyrobaculum calidifontis [Wakamatsu 2013a, Wakamatsu 2013b]
- RocG; Bacillus subtilis [Commichau 2007, Dong 2020]
- sco2999; Streptomyces coelicolor [Kim 2016]
- t-GDH; Thermus thermophilus [Ruiz 2003]
- type I GDH; Arabidopsis thaliana [Grzechowiak 2020]
- YALI0E09603g; Yarrowia lipolytica [Trotter 2020]
- ylGDH2; Yarrowia lipolytica [Trotter 2020]

KM (mM):
- 0.041 2-oxoglutarate pH 6.5, 25°C, recombinant enzyme, in presence of 10 mM L-aspartate; Janthinobacterium lividum [Kawakami 2010]
- 33.9 NH3 as NH4+, pH 6.5, 25°C, recombinant enzyme, in absence of L-aspartate; Janthinobacterium lividum [Kawakami 2010]
- the enzyme shows positive cooperativity towards 2-oxoglutarate and NADH, and Michaelis-Menten type kinetics with ammonium chloride in the absence of catalytic activator L-aspartate. L-aspartate effect on enzyme kinetics, overview; Janthinobacterium lividum [Kawakami 2010]

pH Optimum:
- 6.5 reductive amination assay at; Janthinobacterium lividum [Kawakami 2010]

References:
[Camardella 2002b] Camardella, L.; di Fraia, R.; Antignani, A.; Ciardiello, M.A.; di Prisco, G.; Coleman, J.K.; Buchon, L.; Guespin, J.; Russell, N.J. The antarctic Psychrobacter sp. TAD1 has two cold-active glutamate dehydrogenases with different cofactor specificities. Characterisation of the NAD+-dependent enzyme (2002), Comp. Biochem. Physiol. A, 131A, 559-567.
[Bonete 2003] Bonete, M.J.; Perez-Pomares, F.; Diaz, S.; Ferrer, J.; Oren, A. Occurrence of two different glutamate dehydrogenase activities in the halophilic bacterium Salinibacter ruber (2003), FEMS Microbiol. Lett., 226, 181-186.
[Ruiz 2003] Ruiz, J.L.; Ferrer, J.; Pire, C.; Llorca, F.I.; Bonete, M.J. Denaturation studies by fluorescence and quenching of thermophilic protein NAD+-glutamate dehydrogenase from Thermus thermophilus HB8 (2003), J. Protein Chem., 22, 295-301.
[Paczek 2002] Paczek, V.; Dubois, F.; Sangwan, R.; Morot-Gaudry, J.F.; Roubelakis-Angelakis, K.A.; Hirel, B. Cellular and subcellular localisation of glutamine synthetase and glutamate dehydrogenase in grapes gives new insights on the regulation of carbon and nitrogen metabolism (2002), Planta, 216, 245-254.
[Joannou 1992] Joannou, C.L.; Brown, P.R. NAD-dependent glutamate dehydrogenase from Pseudomonas aeruginosa is a membrane-bound enzyme (1992), FEMS Microbiol. Lett., 69, 205-209.
[Kichey 2005] Kichey, T.; Le Gouis, J.; Sangwan, B.; Hirel, B.; Dubois, F. Changes in the cellular and subcellular localization of glutamine synthetase and glutamate dehydrogenase during flag leaf senescence in wheat (Triticum aestivum L.) (2005), Plant Cell Physiol., 46, 964-974.
[Abiko 2005] Abiko, T.; Obara, M.; Ushioda, A.; Hayakawa, T.; Hodges, M.; Yamaya, T. Localization of NAD-isocitrate dehydrogenase and glutamate dehydrogenase in rice roots: candidates for providing carbon skeletons to NADH-glutamate synthase (2005), Plant Cell Physiol., 46, 1724-1734.
[Kwinta 2006] Kwinta, J.; Kozlik, D. Glutamine synthetase and glutamate dehydrogenase in cadmium-stressed triticale seedlings (2006), Acta Physiol. Plant., 28, 339-347.
[Goda 2005] Goda, S.; Kojima, M.; Nishikawa, Y.; Kujo, C.; Kawakami, R.; Kuramitsu, S.; Sakuraba, H.; Hiragi, Y.; Ohshima, T. Intersubunit interaction induced by subunit rearrangement is essential for the catalytic activity of the hyperthermophilic glutamate dehydrogenase from Pyrobaculum islandicum (2005), Biochemistry, 44, 15304-15313.
[Paradisi 2005a] Paradisi, F.; Dean, J.L.; Geoghegan, K.F.; Engel, P.C. Spontaneous chemical reversion of an active site mutation: deamidation of an asparagine residue replacing the catalytic aspartic acid of glutamate dehydrogenase (2005), Biochemistry, 44, 3636-3643.
[Khan 2005a] Khan, I.H.; Kim, H.; Ashida, H.; Ishikawa, T.; Shibata, H.; Sawa, Y. Altering the substrate specificity of glutamate dehydrogenase from Bacillus subtilis by site-directed mutagenesis (2005), Biosci. Biotechnol. Biochem., 69, 1802-1805.
[Khan 2005b] Khan, M.I.; Ito, K.; Kim, H.; Ashida, H.; Ishikawa, T.; Shibata, H.; Sawa, Y. Molecular properties and enhancement of thermostability by random mutagenesis of glutamate dehydrogenase from Bacillus subtilis (2005), Biosci. Biotechnol. Biochem., 69, 1861-1870.
[Baclayon 2006] Baclayon, D.P.; Matsui, T.; Suzuki, H.; Kosugi, Y. Cloning, sequencing and expression analysis of a cDNA encoding glutamate dehydrogenase gene in broccoli during postharvest senescence (2006), Biotechnology, 5, 118-124.
[Lee 2005] Lee, K.H.; Huh, J.W.; Choi, M.M.; Yoon, S.Y.; Yang, S.J.; Hong, H.N.; Cho, S.W. Regulation of glutamate level in rat brain through activation of glutamate dehydrogenase by Corydalis ternata (2005), Exp. Mol. Med., 37, 371-377.
[Diaz 2006] Diaz, S.; Perez-Pomares, F.; Pire, C.; Ferrer, J.; Bonete, M.J. Gene cloning, heterologous overexpression and optimized refolding of the NAD-glutamate dehydrogenase from Haloferax mediterranei (2006), Extremophiles, 10, 105-115.
[Paradisi 2005b] Paradisi, F.; Woolfson, R.; Geoghegan, K.F.; Engel, P.C. Identification of the residue responsible for catalysing regeneration of activity in the inactive glutamate dehydrogenase mutant D165N (2005), FEBS Lett., 579, 2830-2832.
[Newbold 2005] Newbold, C.J.; McEwan, N.R.; Calza, R.E.; Chareyron, E.N.; Duval, S.M.; Eschenlauer, S.C.; McIntosh, F.M.; Nelson, N.; Travis, A.J.; Wallace, R.J. An NAD(+)-dependent glutamate dehydrogenase cloned from the ruminal ciliate protozoan, Entodinium caudatum (2005), FEMS Microbiol. Lett., 247, 113-121.
[Gupta 2005] Gupta, P.; Gadre, R. Increase in NADH-glutamate dehydrogenase activity by mercury in excised bean leaf segments (2005), Indian J. Exp. Biol., 43, 824-828.
[Saum 2006] Saum, S.H.; Sydow, J.F.; Palm, P.; Pfeiffer, F.; Oesterhelt, D.; Mueller, V. Biochemical and molecular characterization of the biosynthesis of glutamine and glutamate, two major compatible solutes in the moderately halophilic bacterium Halobacillus halophilus (2006), J. Bacteriol., 188, 6808-6815.
[Pageau 2006] Pageau, K.; Reisdorf-Cren, M.; Morot-Gaudry, J.F.; Masclaux-Daubresse, C. The two senescence-related markers, GS1 (cytosolic glutamine synthetase) and GDH (glutamate dehydrogenase), involved in nitrogen mobilization, are differentially regulated during pathogen attack and by stress hormones and reactive oxygen species in Nicotiana tabcum L. leaves (2006), J. Exp. Bot., 57, 547-557.
[Wang 2007a] Wang, Z.Q.; Yuan, Y.Z.; Ou, J.Q.; Lin, Q.H.; Zhang, C.F. Glutamine synthetase and glutamate dehydrogenase contribute differentially to proline accumulation in leaves of wheat (Triticum aestivum) seedlings exposed to different salinity (2007), J. Plant Physiol., 164, 695-701.
[Wang 2007b] Wang, Z.Q.; Yuan, Y.Z.; Ou, J.Q.; Lin, Q.H.; Zhang, C.F. Glutamine synthetase and glutamate dehydrogenase contribute differentially to proline accumulation in leaves of wheat (Triticum aestivum) seedlings exposed to different salinity (2007), J. Plant Physiol., 164, 695—701.
[Masclaux-Daubresse 2006] Masclaux-Daubresse, C.; Reisdorf-Cren, M.; Pageau, K.; Lelandais, M.; Grandjean, O.; Kronenberger, J.; Valadier, M.H.; Feraud, M.; Jouglet, T.; Suzuki, A. Glutamine synthetase-glutamate synthase pathway and glutamate dehydrogenase play distinct roles in the sink-source nitrogen cycle in tobacco (2006), Plant Physiol., 140, 444-456.
[Purnell 2007a] Purnell, M.P.; Botella, J.R. Tobacco isoenzyme 1 of NAD(H)-dependent glutamate dehydrogenase catabolizes glutamate in vivo (2007), Plant Physiol., 143, 530-539.
[Purnell 2005] Purnell, M.P.; Skopelitis, D.S.; Roubelakis-Angelakis, K.A.; Botella, J.R. Modulation of higher-plant NAD(H)-dependent glutamate dehydrogenase activity in transgenic tobacco via alteration of beta subunit levels (2005), Planta, 222, 167-180.
[Li 2007] Li, M.; Allen, A.; Smith, T.J. High throughput screening reveals several new classes of glutamate dehydrogenase inhibitors (2007), Biochemistry, 46, 15089-15102.
[Hamza 2007] Hamza, M.A.; Martin, S.R.; Engel, P.C. The contribution of tryptophan residues to conformational changes in clostridial glutamate dehydrogenase - W64 and W449 as mediators of the cooperative response to glutamate (2007), FEBS J., 274, 4126-4134.
[Carrigan 2007] Carrigan, J.B.; Engel, P.C. Probing the determinants of coenzyme specificity in Peptostreptococcus asaccharolyticus glutamate dehydrogenase by site-directed mutagenesis (2007), FEBS J., 274, 5167-5174.
[Choudhury 2007] Choudhury, R.; Punekar, N.S. Competitive inhibition of glutamate dehydrogenase reaction (2007), FEBS Lett., 581, 2733-2736.
[Forde 2007] Forde, B.G.; Lea, P.J. Glutamate in plants: metabolism, regulation, and signalling (2007), J. Exp. Bot., 58, 2339-2358.
[Yang 2007] Yang, X.; Zhang, Q.; Li, L.; Shen, R. Structural features of aluminium(III) complexes with bioligands in glutamate dehydrogenase reaction system - a review (2007), J. Inorg. Biochem., 101, 1242-1250.
[Lehmann 2008] Lehmann, T.; Ratajczak, L. The pivotal role of glutamate dehydrogenase (GDH) in the mobilization of N and C from storage material to asparagine in germinating seeds of yellow lupine (2008), J. Plant Physiol., 165, 149-158.
[Commichau 2007] Commichau, F.M.; Herzberg, C.; Tripal, P.; Valerius, O.; Stuelke, J. A regulatory protein-protein interaction governs glutamate biosynthesis in Bacillus subtilis: the glutamate dehydrogenase RocG moonlights in controlling the transcription factor GltC (2007), Mol. Microbiol., 65, 642-654.
[Watanabe 2007] Watanabe, M.; Itho, Y.; Jo, Y.; Yasuda, K.; Kamachi, K.; Watanabe, Y. Redox and translational regulation of glutamate dehydrogenase ? subunits in Brassica napus under wounding stress (2007), Plant Sci., 172, 1182-1192.
[Rosso 2008] Rosso, L.; Marques, A.C.; Reichert, A.S.; Kaessmann, H. Mitochondrial targeting adaptation of the hominoid-specific glutamate dehydrogenase driven by positive Darwinian selection (2008), PLoS Genet., 4, e1000150.
[Kawakami 2007] Kawakami, R.; Sakuraba, H.; Ohshima, T. Gene cloning and characterization of the very large NAD-dependent L-glutamate dehydrogenase from the psychrophile Janthinobacterium lividum, isolated from cold soil (2007), J. Bacteriol., 189, 5626-5633.
[Purnell 2007b] Purnell, M.P.; Skopelitis, D.S.; Roubelakis-Angelakis, K.A.; Botella, J.R. Modulation of higher-plant NAD(H)-dependent glutamate dehydrogenase activity in transgenic tobacco via alteration of beta subunit levels (2007), Planta, 225, 1325.
[Kravos 2010] Kravos, M.; Malesic, I. Glutamate dehydrogenase as a marker of alcohol dependence (2010), Alcohol Alcohol., 45, 39-44.
[Joshi 2009] Joshi, C.V.; Ghormade, V.; Kunde, P.; Kulkarni, P.; Mamgain, H.; Bhat, S.; Paknikar, K.M.; Deshpande, M.V. Flocculation of dimorphic yeast Benjaminiella poitrasii is altered by modulation of NAD-glutamate dehydrogenase (2009), Biores. Technol., 101, 1393-1395.
[Yang 2009] Yang, C.; Sudderth, J.; Dang, T.; Bachoo, R.G.; McDonald, J.G.; DeBerardinis, R.J. Glioblastoma cells require glutamate dehydrogenase to survive impairments of glucose metabolism or Akt signaling (2009), Cancer Res., 69, 7986-7993.
[Choudhury 2008] Choudhury, R.; Noor, S.; Varadarajalu, L.; Punekar, N. Delineation of an in vivo inhibitor for Aspergillus glutamate dehydrogenase (2008), Enzyme Microb. Technol., 42, 151-159.
[Bolivar 2009] Bolivar, J.; Mateo, C.; Rocha-Martin, J.; Cava, F.; Berenguer, J.; Fernandez-Lafuente, R.; Guisan, J. The adsorption of multimeric enzymes on very lowly activated supports involves more enzyme subunits: Stabilization of a glutamate dehydrogenase from Thermus thermophilus by immobilization on heterofunctional supports (2009), Enzyme Microb. Technol., 44, 139-144.
[Hamza 2008] Hamza, M.A.; Engel, P.C. Homotropic allosteric control in clostridial glutamate dehydrogenase: different mechanisms for glutamate and NAD+? (2008), FEBS Lett., 582, 1816-1820.
[Zhang 2009] Zhang, Y.; Lu, N.; Gao, Z. Hemin-H2O2-NO2(-) induced protein oxidation and tyrosine nitration are different from those of SIN-1: a study on glutamate dehydrogenase nitrative/oxidative modification (2009), Int. J. Biochem. Cell Biol., 41, 907-915.
[Mailloux 2009] Mailloux, R.J.; Singh, R.; Brewer, G.; Auger, C.; Lemire, J.; Appanna, V.D. alpha-Ketoglutarate dehydrogenase and glutamate dehydrogenase work in tandem to modulate the antioxidant alpha-ketoglutarate during oxidative stress in Pseudomonas fluorescens (2009), J. Bacteriol., 191, 3804-3810.
[Li 2009] Li, M.; Smith, C.J.; Walker, M.T.; Smith, T.J. Novel inhibitors complexed with glutamate dehydrogenase: allosteric regulation by control of protein dynamics (2009), J. Biol. Chem., 284, 22988-23000.
[Carobbio 2009] Carobbio, S.; Frigerio, F.; Rubi, B.; Vetterli, L.; Bloksgaard, M.; Gjinovci, A.; Pournourmohammadi, S.; Herrera, P.L.; Reith, W.; Mandrup, S.; Maechler, P. Deletion of glutamate dehydrogenase in beta-cells abolishes part of the insulin secretory response not required for glucose homeostasis (2009), J. Biol. Chem., 284, 921-929.
[Kutz 2008] Kutz, R.; Okwumabua, O. Differentiation of highly virulent strains of Streptococcus suis serotype 2 according to glutamate dehydrogenase electrophoretic and sequence type (2008), J. Clin. Microbiol., 46, 3201-3207.
[Lehmann 2010] Lehmann, T.; Skrok, A.; Dabert, M. Stress-induced changes in glutamate dehydrogenase activity imply its role in adaptation to C and N metabolism in lupine embryos (2010), Physiol. Plant., 138, 35-47.
[Labboun 2009] Labboun, S.; Terce-Laforgue, T.; Roscher, A.; Bedu, M.; Restivo, F.M.; Velanis, C.N.; Skopelitis, D.S.; Moshou, P.N.; Roubelakis-Angelakis, K.A.; Suzuki, A.; Hirel, B. Resolving the role of plant glutamate dehydrogenase. I. In vivo real time nuclear magnetic resonance spectroscopy experiments (2009), Plant Cell Physiol., 50, 1761-1773.
[Qiu 2009] Qiu, X.; Xie, W.; Lian, X.; Zhang, Q. Molecular analyses of the rice glutamate dehydrogenase gene family and their response to nitrogen and phosphorous deprivation (2009), Plant Cell Rep., 28, 1115-1126.
[Sharkey 2009] Sharkey, M.A.; Engel, P.C. Modular coenzyme specificity: a domain-swopped chimera of glutamate dehydrogenase (2009), Proteins, 77, 268-278.
[Fontaine 2009] Fontaine, J.X.; Ravel, C.; Pageau, K.; Heumez, E.; Dubois, F.; Hirel, B.; Le Gouis, J. A quantitative genetic study for elucidating the contribution of glutamine synthetase, glutamate dehydrogenase and other nitrogen-related physiological traits to the agronomic performance of common wheat (2009), Theor. Appl. Genet., 119, 645-662.
[Oliveira 2010] Oliveira, T.F.; Carrigan, J.B.; Hamza, M.A.; Sharkey, M.A.; Engel, P.C.; Khan, A.R. Crystallization and preliminary structural analyses of glutamate dehydrogenase from Peptoniphilus asaccharolyticus (2010), Acta Crystallogr. Sect. F, 66, 523-526.
[Kawakami 2010] Kawakami, R.; Oyama, M.; Sakuraba, H.; Ohshima, T. The unique kinetic behavior of the very large NAD-dependent glutamate dehydrogenase from Janthinobacterium lividum (2010), Biosci. Biotechnol. Biochem., 74, 884-887.
[Harper 2010] Harper, C.J.; Hayward, D.; Kidd, M.; Wiid, I.; van Helden, P. Glutamate dehydrogenase and glutamine synthetase are regulated in response to nitrogen availability in Myocbacterium smegmatis (2010), BMC Microbiol., 10, 138.
[Griffin 2010] Griffin, J.; Engel, P.C. The -SH protection method for determining accurate K(d) values for enzyme-coenzyme complexes of NAD-dependent glutamate dehydrogenase and engineered mutants: evidence for nonproductive NADPH complexes (2010), Enzyme Res., 2010, 951472.
[Engel 2011] Engel, P.C. Making biochemistry count: life among the amino acid dehydrogenases (2011), Biochem. Soc. Trans., 39, 425-429.
[Ohshima 2012] Ohshima, T. Structural characteristics of active and inactive glutamate dehydrogenases from the hyperthermophile Pyrobaculum islandicum (2012), Biosci. Biotechnol. Biochem., 76, 1601-1610.
[Munawar 2012] Munawar, N.; Engel, P.C. Overexpression in a non-native halophilic host and biotechnological potential of NAD+-dependent glutamate dehydrogenase from Halobacterium salinarum strain NRC-36014 (2012), Extremophiles, 16, 463-476.
[Wakamatsu 2013a] Wakamatsu, T.; Higashi, C.; Ohmori, T.; Doi, K.; Ohshima, T. Biochemical characterization of two glutamate dehydrogenases with different cofactor specificities from a hyperthermophilic archaeon Pyrobaculum calidifontis (2013), Extremophiles, 17, 379-389.
[Sharkey 2012] Sharkey, M.A.; Gori, A.; Capone, M.; Engel, P.C. Reversal of the extreme coenzyme selectivity of Clostridium symbiosum glutamate dehydrogenase (2012), FEBS J., 279, 3003-3009.
[Ferraro 2012] Ferraro, G.; Bortolotti, S.; Mortera, P.; Schlereth, A.; Stitt, M.; Carrari, F.; Kamenetzky, L.; Valle, E.M. Novel glutamate dehydrogenase genes show increased transcript and protein abundances in mature tomato fruits (2012), J. Plant Physiol., 169, 899-907.
[Oliveira 2012] Oliveira, T.; Panjikar, S.; Carrigan, J.B.; Hamza, M.; Sharkey, M.A.; Engel, P.C.; Khan, A.R. Crystal structure of NAD+-dependent Peptoniphilus asaccharolyticus glutamate dehydrogenase reveals determinants of cofactor specificity (2012), J. Struct. Biol., 177, 543-552.
[Tang 2011] Tang, Y.; Sieg, A.; Trotter, P.J. 13C-metabolic enrichment of glutamate in glutamate dehydrogenase mutants of Saccharomyces cerevisiae (2011), Microbiol. Res., 166, 521-530.
[BRENDA reference 726044] BRENDA reference 726044 
[Watanabe 2011] Watanabe, M.; Yumi, O.; Itoh, Y.; Yasuda, K.; Kamachi, K.; Ratcliffe, R.G. Deamination role of inducible glutamate dehydrogenase isoenzyme 7 in Brassica napus leaf protoplasts (2011), Phytochemistry, 72, 587-593.
[Fontaine 2013] Fontaine, J.X.; Terce-Laforgue, T.; Bouton, S.; Pageau, K.; Lea, P.J.; Dubois, F.; Hirel, B. Further insights into the isoenzyme composition and activity of glutamate dehydrogenase in Arabidopsis thaliana (2013), Plant Signal. Behav., 8, e23329.
[Bhuiya 2004] Bhuiya, M.W.; Sakuraba, H.; Yoneda, K.; Ohshima, T.; Imagawa, T.; Katunuma, N.; Tsuge, H. Crystallization and preliminary X-ray diffraction analysis of the hyperthermostable NAD-dependent glutamate dehydrogenase from Pyrobaculum islandicum (2004), Acta Crystallogr. Sect. D, 60, 715-717.
[Bonete 1996] Bonete, M.J.; Perez-Pomares, F.; Ferrer, J.; Camacho, M.L. NAD-glutamate dehydrogenase from Halobacterium halobium: inhibition and activation by TCA intermediates and amino acids (1996), Biochim. Biophys. Acta, 1289, 14-24.
[Perez-Pomares 1999] Perez-Pomares, F.; Ferrer, J.; Camacho, M.; Pire, C.; LLorca, F.; Bonete, M.J. Amino acid residues involved in the catalytic mechanism of NAD-dependent glutamate dehydrogenase from Halobacterium salinarum (1999), Biochim. Biophys. Acta, 1426, 513-525.
[Kujo 1999] Kujo, C.; Sakuraba, H.; Nunoura, N.; Ohshima, T. The NAD-dependent glutamate dehydrogenase from the hyperthermophilic archaeon Pyrobaculum islandicum: cloning, sequencing, and expression of the enzyme gene(1) (1999), Biochim. Biophys. Acta, 1434, 365-371.
[Britton 1998] Britton, K.L.; Stillman, T.J.; Yip, K.S.; Forterre, P.; Engel, P.C.; Rice, D.W. Insights into the molecular basis of salt tolerance from the study of glutamate dehydrogenase from Halobacterium salinarum (1998), J. Biol. Chem., 273, 9023-9030.
[Lyerly 1991] Lyerly, D.M.; Barroso, L.A.; Wilkins, T.D. Identification of the latex test-reactive protein of Clostridium difficile as glutamate dehydrogenase (1991), J. Clin. Microbiol., 29, 2639-2642.
[Kim 2016] Kim, S.H.; Kim, B.G. NAD(+)-specific glutamate dehydrogenase (EC.1.4.1.2) in Streptomyces coelicolor; in vivo characterization and the implication for nutrient-dependent secondary metabolism (2016), Appl. Microbiol. Biotechnol., 100, 5527-5536 .
[Beaufay 2015] Beaufay, F.; Coppine, J.; Mayard, A.; Laloux, G.; De Bolle, X.; Hallez, R. A NAD-dependent glutamate dehydrogenase coordinates metabolism with cell division in Caulobacter crescentus (2015), EMBO J., 34, 1786-1800 .
[Wakamatsu 2013b] Wakamatsu, T.; Higashi, C.; Ohmori, T.; Doi, K.; Ohshima, T. Biochemical characterization of two glutamate dehydrogenases with different cofactor specificities from a hyperthermophilic archaeon Pyrobaculum calidifontis (2013), Extremophiles, 17, 379-389 .
[Ferraro 2015] Ferraro, G.; DAngelo, M.; Sulpice, R.; Stitt, M.; Valle, E.M. Reduced levels of NADH-dependent glutamate dehydrogenase decrease the glutamate content of ripe tomato fruit but have no effect on green fruit or leaves (2015), J. Exp. Bot., 66, 3381-3389 .
[Ballester-Tomas 2015] Ballester-Tomas, L.; Randez-Gil, F.; Perez-Torrado, R.; Prieto, J.A. Redox engineering by ectopic expression of glutamate dehydrogenase genes links NADPH availability and NADH oxidation with cold growth in Saccharomyces cerevisiae (2015), Microb. Cell Fact., 14, 100 .
[Dong 2020] Dong, J.; Kan, B.; Liu, H.; Zhan, M.; Wang, S.; Xu, G.; Han, R.; Ni, Y. CRISPR-Cpf1-assisted engineering of Corynebacterium glutamicum SNK118 for enhanced L-ornithine production by NADP-dependent glyceraldehyde-3-phosphate dehydrogenase and NADH-dependent glutamate dehydrogenase (2020), Appl. Biochem. Biotechnol., 191, 955-967 .
[Pathan 2019] Pathan, E.K.; Ghormade, V.; Panwar, S.L.; Prasad, R.; Deshpande, M.V. Molecular studies of NAD- and NADP-glutamate dehydrogenases decipher the conundrum of yeast-hypha dimorphism in zygomycete Benjaminiella poitrasii (2019), FEMS Yeast Res., 19, foz074 .
[Grzechowiak 2020] Grzechowiak, M.; Sliwiak, J.; Jaskolski, M.; Ruszkowski, M. Structural studies of glutamate dehydrogenase (isoform 1) from Arabidopsis thaliana, an important enzyme at the branch-point between carbon and nitrogen metabolism (2020), Front. Plant Sci., 11, 754 .
[Mara 2018] Mara, P.; Fragiadakis, G.S.; Gkountromichos, F.; Alexandraki, D. The pleiotropic effects of the glutamate dehydrogenase (GDH) pathway in Saccharomyces cerevisiae (2018), Microb. Cell Fact., 17, 170 .
[Han 2019] Han, T.; Cannon, R.; Gallo, S.; Villas-Boas, S. A metabolomic study of the effect of Candida albicans glutamate dehydrogenase deletion on growth and morphogenesis (2019), NPJ Biofilms Microbiomes, 5, 13 .
[Silao 2020] Silao, F.G.S.; Ryman, K.; Jiang, T.; Ward, M.; Hansmann, N.; Molenaar, C.; Liu, N.-N.; Chen, C.; Ljungdahl, P.O. Glutamate dehydrogenase (Gdh2)-dependent alkalization is dispensable for escape from macrophages and virulence of Candida albicans (2020), PLoS Pathog., 16, e1008328 .
[Xian 2020] Xian, L.; Zhang, Y.; Cao, Y.; Wan, T.; Gong, Y.; Dai, C.; Ochieng, W.A.; Nasimiyu, A.T.; Li, W.; Liu, F. Glutamate dehydrogenase plays an important role in ammonium detoxification by submerged macrophytes (2020), Sci. Total Environ., 722, 137859 .
[Trotter 2020] Trotter, P.J.; Juco, K.; Le, H.T.; Nelson, K.; Tamayo, L.I.; Nicaud, J.M.; Park, Y.K. Glutamate dehydrogenases in the oleaginous yeast Yarrowia lipolytica (2020), Yeast, 37, 103-115 .